Ligand: reziciclideg
Type: synthetic organic

Targets:
1. cyclin dependent kinase 4 [CDK4] (binding; human; PROTAC degrader)
2. cyclin dependent kinase 6 [CDK6] (binding; human; PROTAC degrader)